Adenylate kinase isoenzyme 1 (gene AK1, UniProt P00570, BMDBP01209)

Organism: Bos taurus
Type: enzyme
EC: 2.7.4.3, 2.7.4.4, 2.7.4.6
General function: Nucleotide transport and metabolism
Specific function: Catalyzes the reversible transfer of the terminal phosphate group between ATP and AMP. Also displays broad nucleoside diphosphate kinase activity. Plays an important role in cellular energy homeostasis and in adenine nucleotide metabolism.

Reactions:
Adenosine triphosphate + Adenosine monophosphate => 2 ADP

Associated metabolites:
ADP